One subsystem of iACB23LX: Novel high-quality model of A. baumannii ATCC 17978 (BioModels MODEL2309120001), a genome-scale metabolic model of Acinetobacter baumannii ATCC 17978: 3 reactions and 4 genes.

1. L-asparaginase, EC 3.5.1.1, 3.5.1.38, 3.5.5.4
   L-Asparagine + H2O <=> L-Aspartate + Ammonium  (cytosol)
   Genes: YP_001083481.1 or YP_001084496.1
   Rhea 21016, 21017; KEGG R00485; MetaNetX MNXR96056

2. FORAMD, EC 3.5.1.49
   Formamide + H2O => Formate + Ammonium  (cytosol)
   Rhea 21948, 21949; KEGG R00524; MetaNetX MNXR99615

3. Glycine hydroxymethyltransferase, reversible, EC 2.1.2.1
   L-Serine + 5,6,7,8-Tetrahydrofolate <=> Glycine + H2O + 5,10-Methylenetetrahydrofolate  (cytosol)
   Genes: YP_001084099.1 or YP_001084223.1
   Rhea 15481, 15482; KEGG R00945; MetaNetX MNXR100142

Subsystem: Cyanoamino acid metabolism